N-acetylneuraminate degradation in Shewanella halifaxensis (strain HAW-EB4)

Class: Amino-sugar metabolism

Sub-pathway: D-fructose 6-phosphate from N-acetylneuraminate
Step 5 of 5: Glucosamine-6-phosphate deaminase, gene nagB (Shal_0813), UniProt B0TTP5, EC 3.5.99.6
  alpha-D-glucosamine 6-phosphate + H2O = beta-D-fructose 6-phosphate + NH4(+) [RHEA:12172]
  Function: Catalyzes the reversible isomerization-deamination of glucosamine 6-phosphate (GlcN6P) to form fructose 6-phosphate (Fru6P) and ammonium ion.
  Evidence for the pathway: by sequence model
